References for The Diphtheria Toxin (DT) Family (TC 1.C.7)
==========================================================

Blanke, S.R. (2006). Portals and pathways: principles of bacterial toxin entry into host cells. Microbe 1: 26-31.
D’Silva, P.R. and A.K. Lala (2000). Organization of diphtheria toxin in membranes, a hydrophobic photolabeling study. J. Biol. Chem. 275: 11771-11777.
Greenfield, L., M.J. Bjorn, G. Horn, D. Fong, G.A. Buck, R.J. Collier and D.A. Kaplan (1983). Nucleotide sequence of the structural gene for diphtheria toxin carried by corynebacteriophage beta. Proc. Natl. Acad. Sci. USA 80: 6853-6857.
Kachel, K., J. Ren, R.J. Collier and E. London (1998). Identifying transmembrane states and defining the membrane insertion boundaries of hydrophobic helices in membrane-inserted diphtheria toxin T domain. J. Biol. Chem. 273: 22950-22956.
Lai, B., G. Zhao, and E. London. (2008). Behavior of the deeply inserted helices in diphtheria toxin T domain: helices 5, 8, and 9 interact strongly and promote pore formation, while helices 6/7 limit pore formation. Biochemistry 47: 4565-4574.
Lesieur, C., B. Vécsey-Semjén, L. Abrami, M. Fivaz and F. Gisou van der Goot (1997). Membrane insertion: the strategies of toxins. Mol. Membr. Biol. 14: 45-64.
London, E. (1992). Diphtheria toxin: membrane interaction and membrane translocation. Biochim. Biophys. Acta 1113: 25-51.
Misler, S. (1983). Gating of ion channels made by a diphtheria toxin fragment in phospholipid bilayer membranes. Proc. Natl. Acad. Sci. USA 80: 4320-4324.
Montecucco, C. (1998). Protein toxins and membrane transport. Curr. Opin. Cell Biol. 10: 530-536.
Neville, Jr., D.M. and T.H. Hudson (1986). Transmembrane transport of diphtheria toxin, related toxins and colicins. Ann. Rev. Biochem. 55: 195-224.
Sharpe, J.C. and E. London (1999). Diphtheria toxin forms pores of different sizes depending on its concentration in membranes: probable relationship to oligomerization. J. Memb. Biol. 171: 209-221.
Wang, J. and E. London. (2009). The membrane topography of the diphtheria toxin T domain linked to the a chain reveals a transient transmembrane hairpin and potential translocation mechanisms. Biochemistry 48: 10446-10456.